Organism: Anopheles gambiae (African malaria mosquito)

Member: F-box/SPRY domain-containing protein 1, gene Fsn, UniProt Q7QGL9
  Location: Synapse
  Function: Required in the presynaptic motoneuron to down-regulate the levels of wnd and restrain synaptic terminal growth at the neuromuscular junction (NMJ).
  Evidence for the pathway: by similarity
Member: Kelch-like protein diablo, gene dbo, UniProt Q7QGL0
  Function: Probable substrate-specific adapter of an E3 ubiquitin-protein ligase complex which mediates the ubiquitination and subsequent proteasomal degradation of target proteins. May have a role in synapse differentiation and growth (By similarity).
  Evidence for the pathway: by similarity

Pathway: protein ubiquitination (protein modification) in Anopheles gambiae (African malaria mosquito).
